Recombivax HB
Mus musculus, Comparative Toxicogenomics Database, MeSH C075655

Recombivax HB results in increased expression of protein alternative form:
- Lrp1 (PMID 11527151)
